# KLF15 (KLF transcription factor 15)

Organism: Homo sapiens
Source: HTRIdb
Content: experimentally verified transcription factor binding to human genes, grouped by technique and paper

Chromatin Immunoprecipitation, PMID 20141633 (1):
LRP5
